Protein: Pxn (paxillin)
Species: Mus musculus
Database: PhosphoSitePlus regulatory sites
Protein type: Adaptor/scaffold; Cell adhesion; Cytoskeletal; Motility/polarity/chemotaxis
UniProt: Q8VI36

Modified sites with a known effect (10):
- Y31 phosphorylation: FLSEEPPySYPTGNH | function: activity, induced; molecular association, regulation; phosphorylation | process: apoptosis, altered; apoptosis, inhibited; cell adhesion, induced; cell motility, altered; cytoskeletal reorganization; cell adhesion, altered | protein binding: RASA1 (induced); Vinculin (induced) | PMID 12446743; 15107421; 15138291; 20308429; 30604146
- Y40 phosphorylation: YPTGNHTyQEIAVPP | process: apoptosis, inhibited | PMID 30604146
- S83 phosphorylation: YAHQQPPsPLPVYSS | domain Paxillin | function: activity, induced; molecular association, regulation | process: cell differentiation, altered; cell motility, altered; cytoskeletal reorganization | protein binding: ERK1 (induced); FAK iso2 (induced) | PMID 15494312
- Y88 phosphorylation: PPSPLPVySSSAKNS | domain Paxillin | process: carcinogenesis, induced; cell growth, altered | PMID 20133777
- Y118 phosphorylation: AGEEEHVySFPNKQK | domain Paxillin | function: activity, induced; molecular association, regulation; phosphorylation | process: carcinogenesis, induced; apoptosis, altered; cell motility, induced; cell adhesion, induced; cell growth, induced; cell motility, altered; apoptosis, inhibited; cell adhesion, altered; cytoskeletal reorganization | protein binding: RASA1 (induced); Vinculin (induced) | PMID 12446743; 15107421; 15138291; 20308429; 30604146; 32934005; 33711252; 36207442; 36997926
- S126 phosphorylation: SFPNKQKsAEPSPTV | domain Paxillin | process: cell motility, altered; cytoskeletal reorganization | note: regulates cells spreading | PMID 16537926
- S130 phosphorylation: KQKSAEPsPTVMSSS | domain Paxillin | process: cell motility, altered; cytoskeletal reorganization | note: regulates cells spreading | PMID 16537926
- Y181 phosphorylation: PGALSPLyGIPENNT | domain Paxillin | process: apoptosis, inhibited | PMID 30604146
- S250 phosphorylation: SSPQRVTsSQQQTRI | domain Paxillin | function: intracellular localization | process: cell motility, induced | note: requred for adhesion turnover | PMID 23128389
- T572 phosphorylation: LKQLNKGtFKEQNDK | domain LIM | process: cytoskeletal reorganization; cell adhesion, altered | note: leads to depolymerization of the actin cytoskeleton and activation of LFA-1 integrins | PMID 20388733
